Spag8 (MGI:MGI:3056295)
Organism: Mus musculus
Type: Gene Ontology causal activity model

Annotated activities:
- Spag8 acts causally upstream of or within positive regulation of transcription by RNA polymerase II [genetic interaction: PMID 20488182]
- Spag8 acts causally upstream of or within positive regulation of protein binding [direct assay: PMID 20488182]
- Spag8 has protein binding; input Fhl5 [physical interaction: PMID 20488182]
Other statements:
- Spag8 (located in acrosomal vesicle) [sequence orthology: GO_REF:0000008]
- Spag8 (located in cytoplasm (part of spermatid)) [direct assay: PMID 20488182]
- Spag8 (located in cytoplasm (part of spermatocyte)) [direct assay: PMID 20488182]
- Spag8 (located in nucleus (part of spermatid)) [direct assay: PMID 20488182]
- Spag8 (located in nucleus (part of spermatocyte)) [direct assay: PMID 20488182]